Reaction: 1,2-Diacyl-sn-glycerol(14:0/16:1(9Z)) (MNXM1091499) + Phosphatidylethanolamine(18:1(9Z)/16:0) (MNXM1093876) = Triacylglycerol (14:0/16:1(9Z)/16:0) (MNXM1094159) + 1-Oleoylglycerophosphoethanolamine (Delta 9) (MNXM9584)
Not balanced or not checked.
Compounds:
- 1,2-Diacyl-sn-glycerol(14:0/16:1(9Z)) (MNXM1091499; biggM:12dgr1401619Z)
- Phosphatidylethanolamine(18:1(9Z)/16:0) (MNXM1093876; biggM:pe1819Z160)
- Triacylglycerol (14:0/16:1(9Z)/16:0) (MNXM1094159; biggM:tag1401619Z160)
- 1-Oleoylglycerophosphoethanolamine (Delta 9) (MNXM9584; biggM:peole_hs), C23H46NO7P, charge 0, SMILES CCCCCCCC/C=C/CCCCCCCC(=O)OCC(O)COP(=O)(O)OCCN

The same reaction in each source database:
- BiGG: 1-Acyl-sn-glycero-3-phosphoethanolamine (n-C18:1) + Triacylglycerol (14:0/16:1(9Z)/16:0) = 1,2-Diacyl-sn-glycerol(14:0/16:1(9Z)) + Phosphatidylethanolamine(18:1(9Z)/16:0)

Names: Phospholipid: diacylglycerol acyltransferase (14:0/16:1(9Z)/16:0)

Source identifiers: BiGG PLDAGAT_MYRS_HDE_PALM_PE_13_c
MetaNetX MNXR161751
